Reaction: alpha-D-xylulofuranose = aldehydo-D-xylose
Mass and charge balanced.

The same reaction in each source database:
- ModelSEED: D-Xylose = D-Lyxulose

Names: D-xylose isomerase; D-xylose aldose-ketose-isomerase; D-xylose ketoisomerase; D-xylose ketol-isomerase; XYLISOM-RXN.c; xylose isomerase
EC numbers: 5.3.1.5 (xylose isomerase)
Source identifiers: ModelSEED rxn27445
MetaNetX MNXR197327
